Melatonin (part 3 of 4)
Homo sapiens, Comparative Toxicogenomics Database, MeSH D008550

- [[Melatonin co-treated with ortho-topolin riboside] affects amino acid metabolic process] which results in decreased abundance of beta-Alanine, in A549 Cells (PMID 38325522)
- [[Melatonin co-treated with ortho-topolin riboside] affects amino acid metabolic process] which results in decreased abundance of Cysteine, in A549 Cells (PMID 38325522)
- [[Melatonin co-treated with ortho-topolin riboside] affects amino acid metabolic process] which results in decreased abundance of Cysteine, in Lung, Cell Line, Tumor (PMID 38325522)
- [[Melatonin co-treated with ortho-topolin riboside] affects amino acid metabolic process] which results in decreased abundance of Glutamic Acid, in A549 Cells (PMID 38325522)
- [[Melatonin co-treated with ortho-topolin riboside] affects amino acid metabolic process] which results in decreased abundance of Glycine, in A549 Cells (PMID 38325522)
- [[Melatonin co-treated with ortho-topolin riboside] affects amino acid metabolic process] which results in decreased abundance of Isoleucine, in A549 Cells (PMID 38325522)
- [[Melatonin co-treated with ortho-topolin riboside] affects amino acid metabolic process] which results in decreased abundance of Isoleucine, in Lung, Cell Line, Tumor (PMID 38325522)
- [[Melatonin co-treated with ortho-topolin riboside] affects amino acid metabolic process] which results in decreased abundance of Leucine, in Lung, Cell Line, Tumor (PMID 38325522)
- [[Melatonin co-treated with ortho-topolin riboside] affects amino acid metabolic process] which results in decreased abundance of Lysine, in A549 Cells (PMID 38325522)
- [[Melatonin co-treated with ortho-topolin riboside] affects amino acid metabolic process] which results in decreased abundance of Lysine, in Lung, Cell Line, Tumor (PMID 38325522)
- [[Melatonin co-treated with ortho-topolin riboside] affects amino acid metabolic process] which results in decreased abundance of Proline, in A549 Cells (PMID 38325522)
- [[Melatonin co-treated with ortho-topolin riboside] affects amino acid metabolic process] which results in decreased abundance of Proline, in Lung, Cell Line, Tumor (PMID 38325522)
- [[Melatonin co-treated with ortho-topolin riboside] affects amino acid metabolic process] which results in decreased abundance of Pyrrolidonecarboxylic Acid, in A549 Cells (PMID 38325522)
- [[Melatonin co-treated with ortho-topolin riboside] affects amino acid metabolic process] which results in decreased abundance of Serine, in A549 Cells (PMID 38325522)
- [[Melatonin co-treated with ortho-topolin riboside] affects amino acid metabolic process] which results in decreased abundance of Serine, in Lung, Cell Line, Tumor (PMID 38325522)
- [[Melatonin co-treated with ortho-topolin riboside] affects amino acid metabolic process] which results in decreased abundance of Threonine, in A549 Cells (PMID 38325522)
- [[Melatonin co-treated with ortho-topolin riboside] affects amino acid metabolic process] which results in decreased abundance of Threonine, in Lung, Cell Line, Tumor (PMID 38325522)
- [[Melatonin co-treated with ortho-topolin riboside] affects amino acid metabolic process] which results in decreased abundance of Tryptophan, in A549 Cells (PMID 38325522)
- [[Melatonin co-treated with ortho-topolin riboside] affects amino acid metabolic process] which results in decreased abundance of Tryptophan, in Lung, Cell Line, Tumor (PMID 38325522)
- [[Melatonin co-treated with ortho-topolin riboside] affects amino acid metabolic process] which results in decreased abundance of Tyrosine, in A549 Cells (PMID 38325522)
- [[Melatonin co-treated with ortho-topolin riboside] affects amino acid metabolic process] which results in decreased abundance of Tyrosine, in Lung, Cell Line, Tumor (PMID 38325522)
- [[Melatonin co-treated with ortho-topolin riboside] affects amino acid metabolic process] which results in decreased abundance of Valine, in A549 Cells (PMID 38325522)
- [[Melatonin co-treated with ortho-topolin riboside] affects amino acid metabolic process] which results in decreased abundance of Valine, in Lung, Cell Line, Tumor (PMID 38325522)
- [[Melatonin co-treated with ortho-topolin riboside] affects amino acid metabolic process] which results in increased abundance of Glycine, in Lung, Cell Line, Tumor (PMID 38325522)
- [[Melatonin co-treated with ortho-topolin riboside] affects amino acid metabolic process] which results in increased abundance of Phenylalanine, in Lung, Cell Line, Tumor (PMID 38325522)
- [Melatonin co-treated with coenzyme Q10 co-treated with vinpocetine] inhibits the reaction [Chlorpyrifos results in decreased antioxidant activity], in Lymphocytes, Cells, Cultured (PMID 26519479)
- Melatonin inhibits the reaction [Chlorpyrifos results in decreased antioxidant activity], in Lymphocytes, Cells, Cultured (PMID 26519479)
- Melatonin inhibits the reaction [APP protein results in increased apoptotic DNA fragmentation], in PC12 Cells (PMID 15485552)
- Melatonin inhibits the reaction [Etoposide results in increased apoptotic DNA fragmentation], in Kidney, Cell Line (PMID 20626587)
- Melatonin inhibits the reaction [Oxaliplatin results in increased apoptotic DNA fragmentation], in Kidney, Cell Line (PMID 20626587)
- Melatonin promotes the reaction [flavone results in increased apoptotic DNA fragmentation], in HT29 Cells (PMID 15800915)
- Melatonin promotes the reaction [Hydrogen Peroxide results in increased apoptotic DNA fragmentation], in HL-60 Cells (PMID 21431366)
- Melatonin inhibits the reaction [Hydrogen Peroxide results in increased apoptotic nuclear changes], in Retinal Pigment Epithelium, Cell Line (PMID 30404999)
- 4-phenyl-2-propionamidotetraline inhibits the reaction [Melatonin results in decreased apoptotic process], in HL-60 Cells (PMID 14521627)
- 5-nitro-2-(3-phenylpropylamino)benzoic acid inhibits the reaction [Melatonin promotes the reaction [flavone results in increased apoptotic process]], in HT29 Cells (PMID 15800915)
- BCL2 mRNA affects the reaction [Melatonin inhibits the reaction [Puromycin results in increased apoptotic process]], in U937 Cells (PMID 18339127)
- [Doxorubicin co-treated with Melatonin] results in increased apoptotic process, in Hep G2 Cells (PMID 20333787)
- [Doxorubicin co-treated with Melatonin] results in increased apoptotic process, in Caco-2 Cells (PMID 33507000)
- luzindole inhibits the reaction [Melatonin analog inhibits the reaction [Puromycin results in increased apoptotic process]], in U937 Cells (PMID 17645693)
- luzindole inhibits the reaction [Melatonin inhibits the reaction [Puromycin results in increased apoptotic process]], in U937 Cells (PMID 17645693, 18339127)
- Melatonin affects apoptotic process, in Lymphocytes, Cell Line, Tumor (PMID 19723074)
- Melatonin analog inhibits the reaction [Puromycin results in increased apoptotic process], in U937 Cells (PMID 17645693)
- [Melatonin co-treated with coenzyme Q10 co-treated with vinpocetine] inhibits the reaction [Chlorpyrifos results in increased apoptotic process], in Lymphocytes, Cells, Cultured (PMID 26519479)
- [Melatonin co-treated with TNF protein] results in increased apoptotic process, in Prostate, Cell Line, Tumor (PMID 18384530)
- [[Melatonin co-treated with Tretinoin] results in increased activity of RARA protein] which results in increased apoptotic process, in Mammary Glands, Human, Cell Line, Tumor (PMID 10965999)
- Melatonin inhibits the reaction [APP protein results in increased apoptotic process], in PC12 Cells (PMID 15485552)
- Melatonin inhibits the reaction [Buthionine Sulfoximine results in increased apoptotic process], in Cell Line, Retinal Pigment Epithelium, Epithelial Cells (PMID 12671306)
- Melatonin inhibits the reaction [Cisplatin results in increased apoptotic process], in Hep G2 Cells (PMID 24799992)
- Melatonin inhibits the reaction [Etoposide results in increased apoptotic process], in U937 Cells (PMID 17645693)
- Melatonin inhibits the reaction [Fingolimod Hydrochloride results in increased apoptotic process], in Brain, Cell Line, Tumor (PMID 25939952)
- Melatonin inhibits the reaction [Hydrogen Peroxide results in increased apoptotic process], in U937 Cells (PMID 17645693)
- Melatonin inhibits the reaction [[N-Formylmethionine Leucyl-Phenylalanine results in increased calcium-mediated signaling] which results in increased apoptotic process], in Neutrophils, Cells, Cultured (PMID 20130848)
- Melatonin inhibits the reaction [Oxaliplatin results in increased apoptotic process], in Kidney, Cell Line (PMID 20626587)
- Melatonin inhibits the reaction [Puromycin results in increased apoptotic process], in U937 Cells (PMID 17645693, 18339127)
- Melatonin inhibits the reaction [Puromycin results in increased apoptotic process], in Astrocytes, Cell Line, Tumor (PMID 19723097)
- Melatonin inhibits the reaction [S-Nitroso-N-Acetylpenicillamine results in increased apoptotic process], in Sympathetic Nervous System, Cell Line, Tumor (PMID 18078454)
- Melatonin inhibits the reaction [[Thapsigargin results in increased calcium-mediated signaling] which results in increased apoptotic process], in Neutrophils, Cells, Cultured (PMID 20130848)
- Melatonin promotes the reaction [FAS protein affects apoptotic process], in Jurkat Cells (PMID 11583113)
- Melatonin promotes the reaction [flavone results in increased apoptotic process], in HT29 Cells (PMID 15800915)
- Melatonin promotes the reaction [Hydrogen Peroxide results in increased apoptotic process], in HL-60 Cells (PMID 21431366)
- Melatonin promotes the reaction [Puromycin results in increased apoptotic process], in HL-60 Cells (PMID 21244482)
- [Melatonin promotes the reaction [YWHAB protein binds to BAD protein]] inhibits the reaction [S-Nitroso-N-Acetylpenicillamine results in increased apoptotic process], in Sympathetic Nervous System, Cell Line, Tumor (PMID 18078454)
- Melatonin results in decreased apoptotic process, in Retinal Pigment Epithelium, Cells, Cultured (PMID 9804146)
- Melatonin results in decreased apoptotic process, in Skin, Fibroblasts, Cells, Cultured (PMID 11390204)
- Melatonin results in decreased apoptotic process, in Neutrophils (PMID 12662347)
- Melatonin results in decreased apoptotic process, in Keratinocytes, Cell Line (PMID 12767050)
- Melatonin results in decreased apoptotic process, in HL-60 Cells (PMID 14521627)
- Melatonin results in decreased apoptotic process, in U937 Cells (PMID 16441553)
- Melatonin results in increased apoptotic process, in Neutrophils (PMID 16258371)
- Melatonin results in increased apoptotic process, in Sympathetic Nervous System, Cell Line, Tumor (PMID 16879318)
- Melatonin results in increased apoptotic process, in HL-60 Cells (PMID 19552762)
- Melatonin results in increased apoptotic process, in Jurkat Cells (PMID 19555448)
- Melatonin results in increased apoptotic process, in Caco-2 Cells (PMID 33507000)
- Neomycin inhibits the reaction [Melatonin inhibits the reaction [Puromycin results in increased apoptotic process]], in Astrocytes, Cell Line, Tumor (PMID 19723097)
- Pertussis Toxin inhibits the reaction [Melatonin results in decreased apoptotic process], in HL-60 Cells (PMID 14521627)
- [Tretinoin co-treated with Melatonin] results in increased apoptotic process, in Mammary Glands, Human, Cell Line, Tumor (PMID 9649124)
- [Melatonin co-treated with ortho-topolin riboside] affects ATP metabolic process, in Lung, Cell Line, Tumor (PMID 38325522)
- [[Melatonin co-treated with ortho-topolin riboside] affects ATP metabolic process] which results in decreased abundance of Adenosine Triphosphate, in Lung, Cell Line, Tumor (PMID 38325522)
- Melatonin promotes the reaction [[ortho-topolin riboside affects ATP metabolic process] which results in decreased abundance of Adenosine Triphosphate], in Lung, Cell Line, Tumor (PMID 38325522)
- [Melatonin co-treated with Cisplatin] results in increased autophagy, in Hep G2 Cells (PMID 24799992)
- Melatonin inhibits the reaction [Methamphetamine results in increased autophagy], in Neurons, Cell Line, Tumor (PMID 19054297)
- Melatonin inhibits the reaction [[Oxygen deficiency co-treated with Glucose deficiency] results in increased autophagy], in Endothelial Cells, Cell Line (PMID 21392095)
- [Melatonin co-treated with ortho-topolin riboside] affects carbohydrate metabolic process, in A549 Cells (PMID 38325522)
- [Melatonin co-treated with ortho-topolin riboside] affects carbohydrate metabolic process, in Lung, Cell Line, Tumor (PMID 38325522)
- [[Melatonin co-treated with ortho-topolin riboside] affects carbohydrate metabolic process] which affects the abundance of Glucose, in Lung, Cell Line, Tumor (PMID 38325522)
- [[Melatonin co-treated with ortho-topolin riboside] affects carbohydrate metabolic process] which results in decreased abundance of alpha-glycerophosphoric acid, in A549 Cells (PMID 38325522)
- [[Melatonin co-treated with ortho-topolin riboside] affects carbohydrate metabolic process] which results in decreased abundance of Glucose, in A549 Cells (PMID 38325522)
- [[Melatonin co-treated with ortho-topolin riboside] affects carbohydrate metabolic process] which results in decreased abundance of Glucose-6-Phosphate, in A549 Cells (PMID 38325522)
- [[Melatonin co-treated with ortho-topolin riboside] affects carbohydrate metabolic process] which results in decreased abundance of glyceric acid, in A549 Cells (PMID 38325522)
- [[Melatonin co-treated with ortho-topolin riboside] affects carbohydrate metabolic process] which results in decreased abundance of glyceric acid, in Lung, Cell Line, Tumor (PMID 38325522)
- [[Melatonin co-treated with ortho-topolin riboside] affects carbohydrate metabolic process] which results in decreased abundance of Lactose, in A549 Cells (PMID 38325522)
- [[Melatonin co-treated with ortho-topolin riboside] affects carbohydrate metabolic process] which results in decreased abundance of Lactose, in Lung, Cell Line, Tumor (PMID 38325522)
- [[Melatonin co-treated with ortho-topolin riboside] affects carbohydrate metabolic process] which results in increased abundance of Glucose-6-Phosphate, in Lung, Cell Line, Tumor (PMID 38325522)
- Doxorubicin promotes the reaction [Melatonin results in decreased cell chemotaxis], in Caco-2 Cells (PMID 33507000)
- Melatonin inhibits the reaction [bisphenol S results in increased cell chemotaxis], in Stomach, Lymph Nodes, Cell Line, Tumor (PMID 37224786)
- Melatonin inhibits the reaction [bisphenol S results in increased cell chemotaxis], in Stomach, Cell Line, Tumor (PMID 37224786)
- Melatonin results in decreased cell chemotaxis, in Caco-2 Cells (PMID 33507000)
- Melatonin affects cell cycle, in Sympathetic Nervous System, Cell Line, Tumor (PMID 16879318)
- Melatonin affects cell cycle, in HL-60 Cells (PMID 19552762, 21244482)
- Melatonin affects cell cycle, in Osteoblasts, Cell Line (PMID 21108658)
- Melatonin affects the reaction [Estradiol affects cell cycle], in Breast, Cell Line, Tumor (PMID 10224229)
- Melatonin affects the reaction [Paraquat results in increased cell death], in Astrocytes, Cell Line, Tumor (PMID 22289031)
- Melatonin inhibits the reaction [Buthionine Sulfoximine results in increased cell death], in Prostate, Cell Line, Tumor (PMID 18384530)
- Melatonin inhibits the reaction [cypermethrin results in increased cell death], in Neural Crest, Cell Line, Tumor (PMID 27704156)
- Melatonin inhibits the reaction [Hydrogen Peroxide results in increased cell death], in Amnion, Epithelial Cells, Cells, Cultured (PMID 21269327)
- Melatonin results in decreased cell death, in Leukocytes, Cells, Cultured (PMID 21431366)
- Melatonin results in increased cell death, in Breast, Cell Line, Tumor (PMID 12071473)
- Melatonin results in increased cell differentiation, in Amnion, Epithelial Cells, Cells, Cultured (PMID 21269327)
- DNM1L protein inhibits the reaction [Melatonin inhibits the reaction [Rotenone results in decreased cell growth]], in Neurons, Cell Line, Tumor (PMID 29183837)
- Melatonin inhibits the reaction [Rotenone results in decreased cell growth], in Neurons, Cell Line, Tumor (PMID 29183837)
- Melatonin inhibits the reaction [sodium arsenite results in decreased cell growth], in Kidney, Epithelial Cells, Cell Line, Transformed (PMID 29763682)
- Doxorubicin promotes the reaction [Melatonin results in decreased cell population proliferation], in Hep G2 Cells (PMID 20333787)
- Melatonin inhibits the reaction [bisphenol S results in increased cell population proliferation], in Stomach, Lymph Nodes, Cell Line, Tumor (PMID 37224786)
- Melatonin inhibits the reaction [bisphenol S results in increased cell population proliferation], in Stomach, Cell Line, Tumor (PMID 37224786)
- Melatonin inhibits the reaction [Cisplatin results in decreased cell population proliferation], in Hep G2 Cells (PMID 24799992)
- Melatonin inhibits the reaction [cypermethrin results in decreased cell population proliferation], in Neural Crest, Cell Line, Tumor (PMID 27704156)
- Melatonin inhibits the reaction [Estradiol results in increased cell population proliferation], in Breast, Cell Line, Tumor (PMID 10224229)
- Melatonin results in decreased cell population proliferation, in Mammary Glands, Human, Cell Line, Tumor (PMID 9649124)
- Melatonin results in decreased cell population proliferation, in Keratinocytes, Cell Line (PMID 12767050)
- Melatonin results in decreased cell population proliferation, in Prostate, Cell Line, Tumor (PMID 18384530)
- Melatonin results in decreased cell population proliferation, in Hep G2 Cells (PMID 20333787, 24799992)
- Melatonin results in decreased cell population proliferation, in Osteoblasts, Cell Line (PMID 21108658)
- Melatonin results in decreased cell population proliferation, in Retinal Pigment Epithelium, Cells, Cultured (PMID 8390974)
- Melatonin results in increased cell population proliferation, in Fibroblasts, Cells, Cultured (PMID 12767050)
- Melatonin results in increased cell population proliferation, in Amnion, Epithelial Cells, Cells, Cultured (PMID 21269327)
- [Doxorubicin co-treated with Melatonin] results in decreased cellular metabolic process, in Caco-2 Cells (PMID 33507000)
- Melatonin inhibits the reaction [aminomethylphosphonic acid (AMPA) results in decreased cellular metabolic process], in Neurons, Cell Line, Tumor (PMID 31874349)
- Melatonin inhibits the reaction [bisphenol S results in increased cellular metabolic process], in Stomach, Lymph Nodes, Cell Line, Tumor (PMID 37224786)
- Melatonin inhibits the reaction [bisphenol S results in increased cellular metabolic process], in Stomach, Cell Line, Tumor (PMID 37224786)
- Melatonin inhibits the reaction [Glyphosate results in decreased cellular metabolic process], in Neurons, Cell Line, Tumor (PMID 31874349)
- Melatonin promotes the reaction [ortho-topolin riboside results in decreased cellular metabolic process], in Lung, Cell Line, Tumor (PMID 38325522)
- Melatonin results in decreased cellular metabolic process, in Caco-2 Cells (PMID 33507000)
- Melatonin results in decreased cellular metabolic process, in A549 Cells (PMID 38325522)
- Melatonin results in decreased cellular metabolic process, in Lung, Cell Line, Tumor (PMID 38325522)
- ortho-topolin riboside promotes the reaction [Melatonin results in decreased cellular metabolic process], in Lung, Cell Line, Tumor (PMID 38325522)
- ortho-topolin riboside promotes the reaction [Melatonin results in decreased cellular metabolic process], in A549 Cells (PMID 38325522)
- Melatonin affects the reaction [Tetradecanoylphorbol Acetate results in increased cellular respiration], in Neutrophils (PMID 9468117)
- Melatonin affects cellular response to gamma radiation, in Blood, Lymphocytes (PMID 9541644)
- [Melatonin co-treated with ortho-topolin riboside] affects creatinine metabolic process, in A549 Cells (PMID 38325522)
- [Melatonin co-treated with ortho-topolin riboside] affects creatinine metabolic process, in Lung, Cell Line, Tumor (PMID 38325522)
- [[Melatonin co-treated with ortho-topolin riboside] affects creatinine metabolic process] which results in decreased abundance of Creatinine, in A549 Cells (PMID 38325522)
- [[Melatonin co-treated with ortho-topolin riboside] affects creatinine metabolic process] which results in decreased abundance of Creatinine, in Lung, Cell Line, Tumor (PMID 38325522)
- Melatonin inhibits the reaction [[bisphenol A results in increased detection of oxidative stress] which results in increased abundance of Reactive Oxygen Species], in Colon, Cell Line (PMID 36633214)
- Melatonin inhibits the reaction [[bisphenol A results in increased DNA catabolic process, endonucleolytic] which results in increased abundance of 8-Hydroxy-2'-Deoxyguanosine], in Colon, Cell Line (PMID 36633214)
- Melatonin inhibits the reaction [[bisphenol A results in increased DNA catabolic process, endonucleolytic] which results in increased expression of H2AX protein], in Colon, Cell Line (PMID 36633214)
- Melatonin inhibits the reaction [[Glucose co-treated with Deferoxamine] results in decreased epithelial structure maintenance], in Retinal Pigment Epithelium, Cell Line (PMID 33962019)
- Melatonin inhibits the reaction [[[Glucose co-treated with Deferoxamine] results in decreased epithelial structure maintenance] which results in increased transepithelial transport], in Retinal Pigment Epithelium, Cell Line (PMID 33962019)
- Melatonin inhibits the reaction [[[[Glucose co-treated with Deferoxamine] results in decreased epithelial structure maintenance] which results in increased transepithelial transport] which results in increased transport of fluorescein-dextran], in Retinal Pigment Epithelium, Cell Line (PMID 33962019)
- Melatonin inhibits the reaction [[[[Glucose co-treated with Deferoxamine] results in decreased epithelial structure maintenance] which results in increased transepithelial transport] which results in increased transport of Ions], in Retinal Pigment Epithelium, Cell Line (PMID 33962019)
- Melatonin inhibits the reaction [[bisphenol A affects mitotic cell cycle process] which results in increased G2/M transition of mitotic cell cycle], in Colon, Cell Line (PMID 36633214)
- [Melatonin co-treated with ortho-topolin riboside] affects gamma-aminobutyric acid metabolic process, in A549 Cells (PMID 38325522)
- [Melatonin co-treated with ortho-topolin riboside] affects gamma-aminobutyric acid metabolic process, in Lung, Cell Line, Tumor (PMID 38325522)
- [[Melatonin co-treated with ortho-topolin riboside] affects gamma-aminobutyric acid metabolic process] which results in decreased abundance of gamma-Aminobutyric Acid, in A549 Cells (PMID 38325522)
- [[Melatonin co-treated with ortho-topolin riboside] affects gamma-aminobutyric acid metabolic process] which results in increased abundance of gamma-Aminobutyric Acid, in Lung, Cell Line, Tumor (PMID 38325522)
- [essential 303 forte co-treated with Silymarin co-treated with Melatonin analog] affects glutathione peroxidase activity, in Liver (PMID 25903262)
- Melatonin inhibits the reaction [bisphenol A results in decreased glutathione peroxidase activity], in Colon, Cell Line (PMID 36633214)
